Stat5b: innate immunity interactions
Curated in InnateDB. Organism: Mus musculus.

Csn2 interacts with Stat5b (physical association; Csn2 dna). chromatin immunoprecipitation assays, macrophage, bone marrow, PMID 18424709
Elp2 physically interacts with Stat5b (physical interaction). gst pull down, lymphocyte, bone marrow cell line, PMID 10954736
INSR physically interacts with Stat5b (physical interaction). anti tag coimmunoprecipitation, fibroblast, kidney, PMID 12456798; enzymatic study, PMID 12456798
Il13 interacts with Stat5b (physical association; Il13 dna). chromatin immunoprecipitation assay, T-helper 2 cell, spleen, PMID 18820682
Il2rb interacts with Stat5b (transcriptional regulation; Il2rb dna). chromatin immunoprecipitation assay, T cell, PMID 21516110
Il4 interacts with Stat5b (physical association; Il4 dna). chromatin immunoprecipitation assay, T-helper 2 cell, spleen, PMID 18820682
Il4ra interacts with Stat5b (physical association; Il4ra dna). chromatin immunoprecipitation assay, T cell, spleen, PMID 18820682
Jak2 physically interacts with Stat5b (physical interaction). anti tag coimmunoprecipitation, PMID 9575217; enzymatic study, PMID 12456798
Phosphorylation of Stat5b by Ptpn2 (dephosphorylation; Ptpn2 as enzyme, Stat5b as enzyme target). dephosphorylation reaction, fibroblast, kidney, PMID 11773439
Phosphorylation of Stat5b by Jak2 (phosphorylation; Jak2 as enzyme, Stat5b as enzyme target). protein kinase assay, PMID 12456798
Phosphorylation of Stat5b by Ptpn1 (dephosphorylation; Ptpn1 as enzyme, Stat5b as enzyme target). dephosphorylation reaction, fibroblast, kidney, PMID 10993888
Phosphorylation of Stat5b by INSR (phosphorylation; INSR as enzyme, Stat5b as enzyme target). protein kinase assay, PMID 12456798
Ptpn2 physically interacts with Stat5b (physical interaction). anti tag coimmunoprecipitation, fibroblast, kidney, PMID 11773439
Rad50 interacts with Stat5b (physical association; Rad50 dna). chromatin immunoprecipitation assay, T-helper 2 cell, spleen, PMID 18820682
Socs3 interacts with Stat5b (physical association; Socs3 dna). chromatin immunoprecipitation assay, T cell, spleen, PMID 18820682
Stat5b interacts with Il9 (physical association; Il9 dna). chromatin immunoprecipitation array, T-helper 9 cell, spleen, PMID 24550509
Stat5b physically interacts with Ptpn1 (physical interaction). gst pull down, fibroblast, kidney, PMID 10993888
Stat5b physically interacts with Stat5b (physical interaction). two hybrid, PMID 14704793
Tbx21 interacts with Stat5b (physical association; Tbx21 dna). chromatin immunoprecipitation assay, T cell, PMID 21516110